RHEA:26081: (Z)-gamma-bisabolene synthase

Enzyme classification: EC 4.2.3.40, (Z)-gamma-bisabolene synthase
Equation: (2E,6E)-farnesyl diphosphate = (Z)-gamma-bisabolene + diphosphate
Participants:
- (2E,6E)-farnesyl diphosphate [2-trans,6-trans-farnesyl diphosphate(3−)]: CHEBI:175763; formula C15H25O7P2, charge -3; SMILES CC(C)=CCC/C(C)=C/CC/C(C)=C/COP(=O)([O-])OP(=O)([O-])[O-]
- (Z)-gamma-bisabolene [(Z)-γ-bisabolene]: CHEBI:49238; formula C15H24, charge 0; SMILES CC(C)=CCC/C(C)=C1\CC=C(C)CC1
- diphosphate [diphosphate(3−)]: CHEBI:33019; formula HO7P2, charge -3; SMILES O=P([O-])([O-])OP(=O)([O-])O
Reaction SMILES (left to right): CC(C)=CCC/C(C)=C/CC/C(C)=C/COP(=O)([O-])OP(=O)([O-])[O-]>>CC(C)=CCC/C(C)=C1\CC=C(C)CC1.O=P([O-])([O-])OP(=O)([O-])O
Status: approved, chemically balanced.
Gene Ontology function: GO:0052683 (Z)-gamma-bisabolene synthase activity
Cross-references: MetaCyc RXN-10005; KEGG R09620

Enzymes curated in Swiss-Prot (3 proteins, 2 organisms):
- Arabidopsis thaliana (Mouse-ear cress): TPS12, (Z)-gamma-bisabolene synthase 1 (Q9T0J9; experimental; PMID:16297850); TPS13, (Z)-gamma-bisabolene synthase 2 (Q9T0K1; experimental; PMID:16297850)
- Solanum lycopersicum (Tomato) (Lycopersicon esculentum): TPS14, Sesquiterpene synthase 14 (G5CV54; physiological direction left-to-right; experimental; PMID:21813655)

Literature: PMID:16297850
